A KEGG ortholog group

## Reactions catalysed
* Deoxycytidine + H2O <=> Deoxyuridine + Ammonia (R02485)
* 5'-Deoxy-5-fluorocytidine + H2O <=> 5'-Deoxy-5-fluorouridine + Ammonia (R08221)
* Cytidine + H2O <=> Uridine + Ammonia (R01878)

## Pathways
* Pyrimidine metabolism (map00240)
* Drug metabolism - other enzymes (map00983)
* Metabolic pathways (map01100)

The ortholog described above: cytidine deaminase
KEGG ortholog K28865
Symbol: CDADC1
EC: 3.5.4.5

## Genes in model organisms
* Homo sapiens (human): CDADC1
* Rattus norvegicus (rat): Cdadc1
